Automatic matches of the figure's words to Homo sapiens gene names (unchecked): EGF, NGF, LTA, CD40, LTBR, TIRAP, TRAF2, LCK, ZAP70, UBE2N, PLCG2, CARD11, MALT1, NFKB2, GSK3B, HDAC1, HDAC2
Automatic matches of the figure's words to Mus musculus gene names (unchecked): Gh, Egf, Ngf, Lta, Cd40, Ltbr, Tirap, Traf2, Tank, Lck, Traf6, ras, Rip, Zap70, Ube2n, Plcg2, Card11, Malt1, Nfkb2, Rela, Relb, Gsk3b, Hdac1, Hdac2

Caption: Schematic depiction of NF-κB signaling pathway highlighting FOXP1 target genes. Canonical pathways analysis was performed using Ingenuity Pathways Analysis. Foxp1 target genes were significantly associated with the NF-κB signaling pathway (Fisher's exact test; P = 1.9E−16). Green indicates downregulated genes and red indicates upregulated genes in response to FOXP1 overexpression in the striatum. Dark green indicates a greater magnitude of expression change compared to light green. With permission from Ingenuity Systems Inc. © 2000–2012. All rights reserved.
Paper: Forkhead box protein p1 is a transcriptional repressor of immune signaling in the CNS: implications for transcriptional dysregulation in Huntington disease. Bin Tang, et al. Hum Mol Genet. 2012 Jul 15;21(14):3097-3111. PMC3384380, F2
Pathway figure: Schematic depiction of NFKB signaling pathway highlighting FOXP1 target genes
